Peptidoglycan biosynthesis

ModelSEED model template for archaea, version 6. Each reaction is followed by the functional roles that bring it into a model.

ATP + 2 D-Alanine => ADP + Phosphate + H+ + Ala-Ala (rxn00851; conditional)
  requires: D-alanine--D-alanine ligase (EC 6.3.2.4)
ATP + Ala-Ala + UDP-N-acetylmuramoyl-L-alanyl-D-glutamyl-L-lysine => ADP + Phosphate + H+ + UDP-N-acetylmuramoyl-L-alanyl-D-glutamyl-L-lysyl-D-alanyl-D-alanine (rxn03140; conditional)
ATP + L-Lysine + UDP-N-acetylmuramoyl-L-alanyl-D-glutamate => ADP + Phosphate + H+ + UDP-N-acetylmuramoyl-L-alanyl-D-glutamyl-L-lysine (rxn02009; conditional)
  requires: UDP-N-acetylmuramoy-dipeptide--L-lysine ligase (EC 6.3.2.7)
ATP + L-Lysine + UDP-N-acetylmuramoyl-L-alanyl-D-glutamate => ADP + Phosphate + H+ + UDP-N-acetylmuramoyl-L-alanyl-gamma-D-glutamyl-L-lysine (rxn02010; gapfilling)
ATP + Ala-Ala + UDP-N-acetylmuramoyl-L-alanyl-gamma-D-glutamyl-L-lysine => ADP + Phosphate + H+ + UDPMurAc(oyl-L-Ala-D-gamma-Glu-L-Lys-D-Ala-D-Ala) (rxn03141; gapfilling)
  requires: UDP-N-acetylmuramoyl-tripeptide--D-alanyl-D-alanine ligase (EC 6.3.2.10)
Undecaprenylphosphate + UDPMurAc(oyl-L-Ala-D-gamma-Glu-L-Lys-D-Ala-D-Ala) <=> UMP + MurAc(oyl-L-Ala-D-gamma-Glu-L-Lys-D-Ala-D-Ala)-diphospho- undecaprenol (rxn03903; conditional)
  requires: Phospho-N-acetylmuramoyl-pentapeptide-transferase (EC 2.7.8.13)
UDP-N-acetylglucosamine + MurAc(oyl-L-Ala-D-gamma-Glu-L-Lys-D-Ala-D-Ala)-diphospho- undecaprenol <=> UDP + Undecaprenyl-diphospho-N-acetylmuramoyl-(N-acetylglucosamine)-L-alanyl-gamma-D-glutamyl-L-lysyl-D-alanyl-D-alanine (rxn03933; conditional)
  requires: UDP-N-acetylglucosamine--N-acetylmuramyl-(pentapeptide) pyrophosphoryl-undecaprenol N-acetylglucosamine transferase (EC 2.4.1.227)
ATP + NH3 + Undecaprenyl-diphospho-N-acetylmuramoyl-(N-acetylglucosamine)-L-alanyl-gamma-D-glutamyl-L-lysyl-D-alanyl-D-alanine => ADP + Phosphate + H+ + Undecaprenyl-diphospho-N-acetylmuramoyl-(N-acetylglucosamine)-L-alanyl-D-isoglutaminyl-L-lysyl-D-alanyl-D-alanine (rxn03407; conditional)
  requires: Glutamine synthetase type I (EC 6.3.1.2)
ATP + Undecaprenol => ADP + H+ + Undecaprenylphosphate (rxn03900; conditional)
Undecaprenylphosphate + UDP-N-acetylmuramoyl-L-alanyl-D-glutamyl-6-carboxy-L-lysyl-D-alanyl- D-alanine <=> UMP + Undecaprenyl-diphospho-N-acetylmuramoyl-L-alanyl-D-glutamyl-meso-2-6-diaminopimeloyl-D-alanyl-D-alanine (rxn03904; conditional)
  requires: Phospho-N-acetylmuramoyl-pentapeptide-transferase (EC 2.7.8.13)
UDP-N-acetylglucosamine + Undecaprenyl-diphospho-N-acetylmuramoyl-L-alanyl-D-glutamyl-meso-2-6-diaminopimeloyl-D-alanyl-D-alanine <=> UDP + Undecaprenyl-diphospho-N-acetylmuramoyl--N-acetylglucosamine-L-ala-D-glu-meso-2-6-diaminopimeloyl-D-ala-D-ala (rxn03408; conditional)
  requires: UDP-N-acetylglucosamine--N-acetylmuramyl-(pentapeptide) pyrophosphoryl-undecaprenol N-acetylglucosamine transferase (EC 2.4.1.227)
H2O + Bactoprenyl diphosphate => Phosphate + 2 H+ + Undecaprenylphosphate (rxn03901; conditional)
  requires: Undecaprenyl-diphosphatase (EC 3.6.1.27)